Reaction: R.g.-Keto I <=> Thiothece-474
KEGG reaction R07848

Equation:
R.g.-Keto I <=> Thiothece-474

Compounds:
* R.g.-Keto I (C16277, C41H58O2)
* Thiothece-474 (C16279, C41H58O2)

Substrate-product pairs:
* R.g.-Keto I / Thiothece-474 (RC01004)

Pathways:
* Carotenoid biosynthesis (map00906)
